From Natural Sources to Synthetic Derivatives: The Allyl Motif as a Powerful Tool for Fragment-Based Design in Cancer Treatment
From Natural Sources to Synthetic Derivatives: The Allyl Motif as a Powerful Tool for Fragment-Based Design in Cancer Treatment. Nora Astrain-Redin, et al. J Med Chem. 2023 Mar 23;66(6):3703-3731. PMC10041541, F7

Metabolic pathways of alkenyl benzenes: (1) epoxide-diol pathway and (2) allylic hydroxylation. Modified from Götz et al.

Text mining of the figure suggests these Homo sapiens genes: CYP2B6, MOS, MOCOS, CASP1, NFE2, PSMC5, SKP2, NUCB1
